Regulator: 4-[[9-chloro-7-(2,6-difluorophenyl)-5H-pyrimido[5,4-d][2]benzazepin-2-yl]amino]benzoic acid
Type: chemical
Organism: Homo sapiens
Identifier: CHEBI:91366

Targets:
- 4-[[9-chloro-7-(2,6-difluorophenyl)-5H-pyrimido[5,4-d][2]benzazepin-2-yl]amino]benzoic acid (chemical) down-regulates AURKA by chemical inhibition. Other
- 4-[[9-chloro-7-(2,6-difluorophenyl)-5H-pyrimido[5,4-d][2]benzazepin-2-yl]amino]benzoic acid (chemical) down-regulates the activity of AURKA by chemical inhibition. PMID 22037378